Vmn1r24 (MGI:MGI:2159454)
GO-CAM causal activity model. Organism: Mus musculus.

Annotated activities:
- Vmn1r24 acts causally upstream of or within response to pheromone [PMID 11802169]
- Vmn1r24 has pheromone binding [PMID 11802169]
- Vmn1r24 has pheromone receptor activity [PMID 11802169]
Other statements:
- Vmn1r24 (located in plasma membrane) [PMID 11802169]